# molecular chaperone IbpB
KEGG ortholog K04081
Symbol: ibpB

Functional classification
KEGG Orthology (KO) > Brite Hierarchies > Protein families: genetic information processing > Chaperones and folding catalysts
Chaperones and folding catalysts > Heat shock proteins > HSP20

Genes in model organisms
Escherichia coli K-12 MG1655: ibpB

Cross-references
COG: COG0071

References
Kuczynska-Wisnik D et al. The Escherichia coli small heat-shock proteins IbpA and IbpB prevent the aggregation of endogenous proteins denatured in vivo during extreme heat shock. Microbiology 148:1757-65 (2002) doi:10.1099/00221287-148-6-1757
Kitagawa M et al. Escherichia coli small heat shock proteins, IbpA and IbpB, protect enzymes from inactivation by heat and oxidants. Eur J Biochem 269:2907-17 (2002) doi:10.1046/j.1432-1033.2002.02958.x
